ModelSEED biochemistry: compounds

(3R)-hydroxyacyl-pantetheine-4-phosphorylserine residue (cpd41084): formula C17H29N3O10PR3S, charge 0; SMILES *[NH2+][C@@H](COP(=O)([O-])OCC(C)(C)[C@@H](O)C(=O)NCCC(=O)NCCSC(=O)C[C@@H](*)O)C(*)=O; synonyms O-[S-(3R)-3-hydroxyacylpantetheine-4'-phosphoryl]-L-serine(1-) residue; ChEBI 78827
O-adenylyl-(N-formyl-L-methionine) group (cpd41086): formula C16H21N6O8PRS, charge -1; SMILES *P(=O)([O-])OC[C@H]1O[C@@H](n2cnc3c(N)ncnc32)[C@H](O)[C@@H]1OC(=O)[C@H](CCSC)NC=O; ChEBI 78844
1,2-di-(9Z-octadecenoyl)-sn-glycero-3-phospho-(1'-sn-glycerol-3'-phosphate) (cpd41087): formula C42H77O13P2, charge -3; SMILES CCCCCCCC/C=C\CCCCCCCC(=O)OC[C@H](COP(=O)([O-])OC[C@@H](O)COP(=O)([O-])[O-])OC(=O)CCCCCCC/C=C\CCCCCCCC; InChIKey FRKGQUQUVYQCIV-SQYFZQSCSA-K; synonyms (2R)-2,3-bis[(9Z)-octadec-9-enoyloxy]propyl (2S)-2-hydroxy-3-(phosphonatooxy)propyl phosphate; 1,2-di-(9Z-octadecenoyl)-sn-glycero-3-phospho-(1'-sn-glycerol-3'-phosphate)(3-); PGP(18:1-(9Z)/18:1-(9Z)); ChEBI 78907; reaction: H2O + 1,2-di-(9Z-octadecenoyl)-sn-glycero-3-phospho-(1'-sn-glycerol-3'-phosphate) => Phosphate + 1,2-di-(9Z-octadecenoyl)-sn-glycero-3-phospho-(1'-sn-glycerol) (rxn51526)
a 1-acyl-2-hexanoyl-sn-glycero-3-phospho-(1D-myo-inositol-5-phosphate) (cpd41089): formula C16H26O16P2R, charge -3; SMILES *C(=O)OC[C@H](COP(=O)([O-])O[C@H]1[C@H](O)[C@@H](OP(=O)([O-])[O-])[C@H](O)[C@@H](O)[C@H]1O)OC(=O)CCCCC; ChEBI 78930; reaction: H2O + a 1-acyl-2-hexanoyl-sn-glycero-3-phospho-(1D-myo-inositol-5-phosphate) <=> Phosphate + a 1-acyl-2-hexanoyl-sn-glycero-3-phospho-(1D-myo-inositol) (rxn51529)
a 1-acyl-2-hexanoyl-sn-glycero-3-phospho-(1D-myo-inositol) (cpd41090): formula C16H27O13PR, charge -1; SMILES *C(=O)OC[C@H](COP(=O)([O-])O[C@@H]1[C@H](O)[C@H](O)[C@@H](O)[C@H](O)[C@H]1O)OC(=O)CCCCC; ChEBI 78931; reaction: H2O + a 1-acyl-2-hexanoyl-sn-glycero-3-phospho-(1D-myo-inositol-5-phosphate) <=> Phosphate + a 1-acyl-2-hexanoyl-sn-glycero-3-phospho-(1D-myo-inositol) (rxn51529)
1,2-dioctanoyl-sn-glycero-3-phospho-(1-D-myo-inositol-3-phosphate) (cpd41091): formula C25H45O16P2, charge -3; SMILES CCCCCCCC(=O)OC[C@H](COP(=O)([O-])O[C@@H]1[C@H](O)[C@H](OP(=O)([O-])[O-])[C@@H](O)[C@H](O)[C@H]1O)OC(=O)CCCCCCC; InChIKey LKXJHTKDXMQMDM-UCGOVMIJSA-K; synonyms (2R)-2,3-bis(octanoyloxy)propyl (1S,2R,3S,4S,5R,6R)-2,3,4,6-tetrahydroxy-5-(phosphonatooxy)cyclohexyl phosphate; PIP[3'](8:0/8:0)(3-); phosphatidylinositol 3-phosphate diC8(3-); ChEBI 78934; reaction: H2O + 1,2-dioctanoyl-sn-glycero-3-phospho-(1-D-myo-inositol-3-phosphate) => Phosphate + 1,2-dioctanoyl-sn-glycero-3-phospho-(1D-myo-inositol) (rxn51531)
O-(S-3R-hydroxypentanoylpantetheine-4'-phosphoryl)-L-serine residue (cpd41092): formula C19H34N3O10PR2S, charge 0; SMILES *[NH2+][C@@H](COP(=O)([O-])OCC(C)(C)[C@@H](O)C(=O)NCCC(=O)NCCSC(=O)C[C@H](O)CC)C(*)=O; synonyms O-(S-3R-hydroxypentanoylpantetheine-4'-phosphoryl)-L-serine(1-) residue; O-(S-3R-hydroxyvalerylpantetheine-4'-phosphoryl)-L-serine(1-) residue; O-[S-(3R)-hydroxypentanoylpantetheine-4'-phosphoryl]-L-serine(1-) residue; ChEBI 78983
O-(S-3R-hydroxy-4-methylpentanoylpantetheine-4'-phosphoryl)-L-serine residue (cpd41093): formula C20H36N3O10PR2S, charge 0; SMILES *[NH2+][C@@H](COP(=O)([O-])OCC(C)(C)[C@@H](O)C(=O)NCCC(=O)NCCSC(=O)C[C@H](O)C(C)C)C(*)=O; synonyms 3R-hydroxyisohexanoylpantetheine-4-phosphorylserine(1-) residue; O-(S-3R-hydroxy-4-methylpentanoylpantetheine-4'-phosphoryl)-L-serine(1-) residue; O-(S-3R-hydroxyisohexanoylpantetheine-4'-phosphoryl)-L-serine(1-) residue; O-[S-(3R)-hydroxy-4-methylpentanoylpantetheine-4-phosphoryl]-L-serine(1-) residue; ChEBI 78984
O-(S-3R-hydroxy-4-methylhexanoylpantetheine-4'-phosphoryl)-L-serine residue (cpd41094): formula C21H38N3O10PR2S, charge 0; SMILES *[NH2+][C@@H](COP(=O)([O-])OCC(C)(C)[C@@H](O)C(=O)NCCC(=O)NCCSC(=O)C[C@H](O)C(C)CC)C(*)=O; synonyms 3R-hydroxyanteisoheptanoyl-pantetheine-4-phosphorylserine(1-) residue; O-(S-3R-hydroxy-4-methylhexanoylpantetheine-4'-phosphoryl)-L-serine(1-) residue; O-(S-3R-hydroxyanteisoheptanoylpantetheine-4'-phosphoryl)-L-serine(1-) residue; O-[S-(3R)-hydroxy-4-methylhexanoylpantetheine-4'-phosphoryl]-L-serine(1-) residue; ChEBI 78985
O-(S-3R-hydroxy-5-methylhexanoylpantetheine-4'-phosphoryl)-L-serine residue (cpd41095): formula C21H38N3O10PR2S, charge 0; SMILES *[NH2+][C@@H](COP(=O)([O-])OCC(C)(C)[C@@H](O)C(=O)NCCC(=O)NCCSC(=O)C[C@H](O)CC(C)C)C(*)=O; synonyms 3R-hydroxyisoheptanoylpantetheine-4-phosphorylserine(1-) residue; O-(S-3R-hydroxy-5-methylhexanoylpantetheine-4'-phosphoryl)-L-serine(1-) residue; O-(S-3R-hydroxyisoheptanoylpantetheine-4'-phosphoryl)-L-serine(1-) residue; O-[S-(3R)-hydroxy-5-methylhexanoylpantetheine-4'-phosphoryl]-L-serine(1-) residue; ChEBI 78986
O-(S-3R-hydroxyheptanoylpantetheine-4'-phosphoryl)-L-serine residue (cpd41096): formula C21H38N3O10PR2S, charge 0; SMILES *[NH2+][C@@H](COP(=O)([O-])OCC(C)(C)[C@@H](O)C(=O)NCCC(=O)NCCSC(=O)C[C@H](O)CCCC)C(*)=O; synonyms 3R-hydroxyenanthylpantetheine-4-phosphorylserine(1-) residue; O-(S-3R-hydroxyenanthylpantetheine-4'-phosphoryl)-L-serine(1-) residue; O-(S-3R-hydroxyheptanoylpantetheine-4'-phosphoryl)-L-serine(1-) residue; O-[S-(3R)-hydroxyheptanoylpantetheine-4'-phosphoryl]-L-serine(1-) residue; ChEBI 78987
O-(S-3R-hydroxynonanoylpantetheine-4'-phosphoryl)-L-serine residue (cpd41097): formula C23H42N3O10PR2S, charge 0; SMILES *[NH2+][C@@H](COP(=O)([O-])OCC(C)(C)[C@@H](O)C(=O)NCCC(=O)NCCSC(=O)C[C@H](O)CCCCCC)C(*)=O; synonyms 3R-hydroxypelargonylpantetheine-4-phosphorylserine(1-) residue; O-(S-3R-hydroxynonanoylpantetheine-4'-phosphoryl)-L-serine(1-) residue; O-[S-(3R)-hydroxynonanoylpantetheine-4'-phosphoryl]-L-serine(1-) residue; ChEBI 78988
O-[S-(dihydromonacolin L carboxy)pantetheine-4'-phosphoryl]-L-serine residue (cpd41100): formula C33H56N3O11PR2S, charge 0; SMILES *[NH2+][C@@H](COP(=O)([O-])OCC(C)(C)[C@@H](O)C(=O)NCCC(=O)NCCSC(=O)C[C@H](O)C[C@H](O)CC[C@@H]1[C@H]2CC[C@@H](C)C[C@@H]2C=C[C@@H]1C)C(*)=O; synonyms O-[S-(dihydromonacolin L carboxy)pantetheine-4'-phosphoryl]serine(1-) residue; ChEBI 79032
monacolin J (cpd41101): formula C19H28O4, charge 0; SMILES C[C@H]1C=C2C=C[C@H](C)[C@H](CC[C@@H]3C[C@@H](O)CC(=O)O3)[C@H]2[C@@H](O)C1; InChIKey ZDFOBOYQVYMVCW-IRUSZSJRSA-N; synonyms (4R,6R)-4-hydroxy-6-{2-[(1S,2S,6R,8S,8aR)-8-hydroxy-2,6-dimethyl-1,2,6,7,8,8a-hexahydronaphthalen-1-yl]ethyl}tetrahydro-2H-pyran-2-one; Antibiotic MB 530A; Lovastatin diol lactone; monacolin J lactone; ChEBI 79034; reaction: H2O + Lovastatin => H+ + (S)-2-methylbutanoate + monacolin J (rxn55320)
trehalulose (cpd41110): formula C12H22O11, charge 0; SMILES OC[C@H]1O[C@](O)(CO[C@H]2O[C@H](CO)[C@@H](O)[C@H](O)[C@H]2O)[C@@H](O)[C@@H]1O; InChIKey NMXLJRHBJVMYPD-IPFGBZKGSA-N; synonyms 1-O-alpha-D-glucopyranosyl-beta-D-fructofuranose; alpha-D-glucopyranosyl-(1<->1)-beta-D-fructofuranose; beta-D-Fruf-(1<->1)-alpha-D-Glcp; ChEBI 79284; reaction: Sucrose <=> trehalulose (rxn50120)
O-adenylyl-D-amino acid group (cpd41111): formula C12H15N6O7PR2, charge 0; SMILES *[C@@H]([NH3+])C(=O)O[C@H]1[C@@H](O)[C@H](n2cnc3c(N)ncnc32)O[C@@H]1COP(*)(=O)[O-]; ChEBI 79333
patchoulol (cpd41112): formula C15H26O, charge 0; SMILES C[C@H]1CC[C@]2(O)C(C)(C)[C@@H]3CC[C@@]2(C)[C@H]1C3; InChIKey GGHMUJBZYLPWFD-CUZKYEQNSA-N; synonyms (-)-(1R,3R,6S,7S,8S)-2,2,6,8-tetramethyltricyclo[5.3.1.0(3,8)]undecan-3-ol; (-)-patchouli alcohol; (1R,4S,4aS,6R,8aS)-4,8a,9,9-tetramethyloctahydro-1,6-methanonaphthalen-1(2H)-ol; [1R-(1alpha,4beta,4aalpha,6beta,8aalpha)]-octahydro-4,8a,9,9-tetramethyl-1,6-methano-1(2H)-naphthol; patchoulanol; patchouli camphor; patchoulic alcohol; ChEBI 7940; reaction: H2O + Farnesyldiphosphate <=> PPi + patchoulol (rxn49881)
1,4-cineole (cpd41113): formula C10H18O, charge 0; SMILES CC(C)[C@]12CC[C@](C)(CC1)O2; InChIKey RFFOTVCVTJUTAD-AOOOYVTPSA-N; synonyms (1s,4s)-1-methyl-4-(propan-2-yl)-7-oxabicyclo[2.2.1]heptane; 1,4-Cineol; 1-Isopropyl-4-methyl-7-oxabicyclo(2.2.1)heptane; 1-Methyl-4-(1-methylethyl)-7-oxabicyclo[2.2.1]heptane; 1-methyl-4-(propan-2-yl)-7-oxabicyclo[2.2.1]heptane; Isocineole; Isocineple; ChEBI 80788; reaction: O2 + 1,4-cineole + reduced [NADPH--hemoprotein reductase] <=> H2O + H+ + 2-exo-hydroxy-1,4-cineole + oxidized [NADPH--hemoprotein reductase] (rxn52754)
1,2-dibutyryl-sn-glycero-3-phospho-(1D-myo-inositol-5-phosphate) (cpd41114): formula C17H29O16P2, charge -3; SMILES CCCC(=O)OC[C@H](COP(=O)([O-])O[C@H]1[C@H](O)[C@@H](OP(=O)([O-])[O-])[C@H](O)[C@@H](O)[C@H]1O)OC(=O)CCC; InChIKey NKJZZWLREOAJGO-FBVWBLDGSA-K; synonyms (2R)-2,3-bis(butyryloxy)propyl (1R,2R,3R,4R,5S,6R)-2,3,4,6-tetrahydroxy-5-(phosphonatooxy)cyclohexyl phosphate; 1,2-dibutanoyl-sn-glycero-3-phospho-(1'D-myo-inositol-5'-phosphate)(3-); PIP[5'](4:0/4:0); ChEBI 82605; reaction: H2O + 1,2-dibutyryl-sn-glycero-3-phospho-(1D-myo-inositol-5-phosphate) => Phosphate + 1,2-dibutyryl-sn-glycero-3-phospho-(1D-myo-inositol) (rxn51564)
1,2-dibutyryl-sn-glycero-3-phospho-(1D-myo-inositol) (cpd41115): formula C17H30O13P, charge -1; SMILES CCCC(=O)OC[C@H](COP(=O)([O-])O[C@@H]1[C@H](O)[C@H](O)[C@@H](O)[C@H](O)[C@H]1O)OC(=O)CCC; InChIKey SFURGELIJOUFHC-XXEWDYRMSA-M; synonyms (2R)-2,3-bis(butyryloxy)propyl (1S,2R,3R,4S,5S,6R)-2,3,4,5,6-pentahydroxycyclohexyl phosphate; 1,2-dibutanoyl-sn-glycero-3-phospho-(1'-D-myo-inositol)(1-); ChEBI 82606; reaction: H2O + 1,2-dibutyryl-sn-glycero-3-phospho-(1D-myo-inositol-5-phosphate) => Phosphate + 1,2-dibutyryl-sn-glycero-3-phospho-(1D-myo-inositol) (rxn51564)
N-(ADP-D-ribosyl)diphthamide residue (cpd41119): formula C28H42R2N10O15P2, charge 0; SMILES *[NH2+][C@@H](Cc1cn([C@H]2O[C@H](COP(=O)([O-])OP(=O)([O-])OC[C@H]3O[C@@H](n4cnc5c(N)ncnc54)[C@H](O)[C@@H]3O)[C@@H](O)[C@H]2O)c(CC[C@@H](C(N)=O)[N+](C)(C)C)n1)C(*)=O; ChEBI 82697
5-methylaminomethyl-2-selenouridine 5'-monophosphate residue (cpd41120): formula C11H16N3O7PR2Se, charge 0; SMILES *O[C@H]1[C@@H](O)[C@H](n2cc(C[NH2+]C)c(=O)[nH]c2=[Se])O[C@@H]1COP(*)(=O)[O-]; ChEBI 82743
an aliphatic aldoxime (cpd41121): formula CH3NOR, charge 1; SMILES *C=[NH+]O; synonyms a C-nitroso compound; MetaCyc C-nitroso-compounds; ChEBI 82744; reaction: an aliphatic aldoxime <=> H2O + H+ + R-CN (rxn48675)
CMP residue (cpd41122): formula C9H11N3O7PR2, charge -1; SMILES *O[C@H]1[C@@H](O)[C@H](n2ccc(N)nc2=O)O[C@@H]1COP(*)(=O)[O-]; synonyms 5'-cytidylate residue; CMP(1-) residue; ChEBI 82748
cholesteryl octadecanoate (cpd41123): formula C45H80O2, charge 0; SMILES CCCCCCCCCCCCCCCCCC(=O)O[C@H]1CC[C@@]2(C)C(=CC[C@H]3[C@@H]4CC[C@H]([C@H](C)CCCC(C)C)[C@@]4(C)CC[C@@H]32)C1; InChIKey XHRPOTDGOASDJS-XNTGVSEISA-N; synonyms (3beta)-cholest-5-en-3-yl octadecanoate; 18:0 Cholesteryl ester; 18:0 cholesteryl ester; 3beta-octadecanoyloxycholest-5-ene; CE(18:0); Cholest-5-en-3-beta-yl octadecanoate; Cholest-5-en-3-beta-yl stearate; Cholesterol stearate; MetaCyc CPD-21822; ChEBI 82750; reaction: Cholesterol + strcoa <=> CoA + cholesteryl octadecanoate (rxn51609)
1,2-dioctanoyl-sn-glycero-3-diphosphate (cpd41125): formula C19H35O11P2, charge -3; SMILES CCCCCCCC(=O)OC[C@H](COP(=O)([O-])OP(=O)([O-])[O-])OC(=O)CCCCCCC; InChIKey MBDSUZSCJLRKPC-QGZVFWFLSA-K; ChEBI 82765; reaction: H2O + 1,2-dioctanoyl-sn-glycero-3-diphosphate => Phosphate + H+ + 1,2-dioctanoyl-sn-glycero-3-phosphate (rxn51615)
N(4)-aminopropylspermine (cpd41126): formula C13H37N5, charge 4; SMILES [NH3+]CCC[NH2+]CCCCN(CCC[NH3+])CCC[NH3+]; InChIKey UAGCUQRCYLGHHF-UHFFFAOYSA-R; synonyms N4-(3-aminopropyl)spermine; N4-aminopropylspermine; N(4)-(3-aminopropyl)spermine(5+); N,N,N'-tris(3-azaniumylpropyl)butane-1,4-diaminium; MetaCyc CPD-22710; ChEBI 82772; reaction: Spermine + S-Adenosylmethioninamine <=> 2 H+ + 5-Methylthioadenosine + N(4)-aminopropylspermine (rxn51617)
cembrene C (cpd41127): formula C20H32, charge 0; SMILES CC(C)=C1C/C=C(\C)CC/C=C(\C)CC/C=C(\C)CC1; InChIKey SHVZFTWRFOQOFU-GDVLXBNMSA-N; synonyms (1E,5E,9E)-12-isopropylidene-1,5,9-trimethylcyclotetradeca-1,5,9-triene; ChEBI 82798; reaction: Geranylgeranyl diphosphate => PPi + cembrene C (rxn51638)